Pathway figure: Live and let die: ZBP1 senses viral and cellular RNAs to trigger necroptosis
Paper: Live and let die: ZBP1 senses viral and cellular RNAs to trigger necroptosis. Sonia Assil, et al. EMBO J. 2017 Sep 1;36(17):2470-2472. PMC5579367, F1
Text mining of the figure suggests these Homo sapiens genes: CGAS, ZBP1, MLKL, RIPK1, RIPK3

Caption: Purple circles (1–5) show ZBP1‐mediated activation of necroptosis by MCMV infection. (1, 2) Viral entry, nuclear replication, and production of progeny virus. (3) An integral part of the replication cycle is IE3‐dependent viral RNA transcription. (4) ZBP1 senses viral RNA, thus stimulating interaction with RIPK3 through its RHIM A domain. (5) RIPK3 activation induces phosphorylation of MLKL, leading to activation of necroptosis. The viral protein M36 inhibits caspase‐8‐mediated blocking of necroptosis, while M45 inhibits ZBP1–RIPK3 interaction. ZBP1 expression can be stimulated by type I IFN that can be produced, for example, after sensing of viral DNA by the cGAS‐STING pathway. Blue circles (1′–3′) show ZBP1‐mediated activation of necroptosis by endogenous RNAs upon caspase blockade. (1′) In the presence of zVAD, a caspase inhibitor, ZBP1 activates necroptosis. (2′) This is likely mediated through sensing of endogenous RNAs (Z‐RNAs?). (3′) Caspase‐inhibition‐induced necroptosis involved both RIPK3 and RIPK1.
